Regulon: Crp regulon
Species: Yersinia pestis KIM
Database: RegPrecise 3
Biological process: Carbon catabolism
Effector: Cyclic 3',5'-AMP
Regulator family: CRP
Regulator locus tag: y3956
Regulog: Crp - Enterobacteriales
Regulator type: Transcription factor
Regulation mode: activator (repressor)
Size: 214 genes in 121 operons
Method: comparative genomics reconstruction; positions are relative to the first gene's start codon

Regulated operons:
- crp. Site: AATTTAGACTACCCTTTCATTT at -309 (score 3). Genes: crp (y3956): cyclic AMP receptor protein.
- guaB-guaA. Site: ACATGTGACCTGGATCAAATTT at -89 (score 4.8). Genes: guaB (y1362): inosine-5'-monophosphate dehydrogenase; guaA (y1363): bifunctional GMP synthase/glutamine amidotransferase protein.
- mtlA-mtlD-mtlR. Sites: AGATGTGATCTTAATCAACAAA at -223 (score 4.6); TTGTGTGACTTTCGTCACGAAA at -179 (score 4.5). Genes: mtlA (y4087): PTS system, mannitol-specific IIC component (EC 2.7.1.69) / PTS system, mannitol-specific IIB component (EC 2.7.1.69) / PTS system, mannitol-specific IIA component (EC 2.7.1.69); mtlD (y4086): Mannitol-1-phosphate 5-dehydrogenase (EC 1.1.1.17); mtlR (y4085): Mannitol operon repressor.
- rpoS. Site: TAATCTAATCATCATCAAACAC at -262 (score 3.4). Genes: rpoS (y0834): RNA polymerase sigma factor RpoS.
- aaeR. Site: ATGTGTGATCTAAATCACTTTT at -55 (score 5.1). Genes: aaeR (y0180): LysR-family transcriptional regulator.
- acs-yjcH-actP. Site: ATACGTGATCTGCCGCCCAAAA at -97 (score 4.2). Genes: acs (y0510): acetyl-coenzyme A synthetase; yjcH (y0509): membrane protein; actP (y0508): acetate permease.
- adhE. Site: TTTTGTGATTTAAATCACGAAA at -286 (score 5.3). Genes: adhE (y2023): Alcohol dehydrogenase (EC 1.1.1.1); Acetaldehyde dehydrogenase (EC 1.2.1.10).
- araB-araA. Site: ACTTTTGACTGACATCACAAAA at -146 (score 4.3). Genes: araB (y2095): L-ribulokinase; araA (y2094): L-arabinose isomerase.
- araF-araG-araH. Site: TTTTGTGATGTCAGTCAAAAGT at -283 (score 4.3). Genes: araF (y2096): L-arabinose-binding periplasmic protein; araG (y2097): L-arabinose transporter ATP-binding protein; araH (y2098): L-arabinose transporter permease protein.
- argE. Site: TATTTTTATTTATGTCAATAAA at -223 (score 3.6). Genes: argE (y0309): acetylornithine deacetylase.
- iciA. Site: TAATTCTAGCGAGATCACAGTT at -249 (score 3.7). Genes: iciA (y3303): chromosome replication initiation inhibitor protein.
- argR. Site: ATTAATGAGATAGCGCACATTA at -300 (score 4). Genes: argR (y0667): arginine repressor.
- aroH. Site: TATTGTGATCGCCATCACTTCC at -64 (score 4.3). Genes: aroH (y1928): phospho-2-dehydro-3-deoxyheptonate aldolase.
- aspA-dcuA. Site: AAGTGTGAGAGCAATCACAGAT at -224 (score 4.6). Genes: aspA (y0606): aspartate ammonia-lyase; dcuA (y0605): anaerobic C-4-dicarboxylate symporter.
- atpI-atpB-atpE-atpF-atpH-atpA-atpG-atpD-atpC. Site: TTATGTGATGTATTTCACGTTT at -263 (score 5.4). Genes: atpI (y4142): ATP synthase subunit I; atpB (y4141): ATP synthase subunit A; atpE (y4140): ATP synthase subunit C; atpF (y4139): ATP synthase subunit B; atpH (y4138): ATP synthase subunit D; atpA (y4137): ATP synthase subunit A; atpG (y4136): ATP synthase subunit C; atpD (y4135): ATP synthase subunit B; atpC (y4134): ATP synthase epsilon subunit.
- cdd. Site: TAATGAGATATAAATCACAATT at -75 (score 5). Genes: cdd (y2657): cytidine deaminase.
- chbB-chbC-chbA-chbR-chbG. Site: TTTTGCGATAACCATCACATTG at -214 (score 4.5). Genes: chbB (y1251): N,N'-diacetylchitobiose-specific PTS system , EIIB component; chbC (y1252): N,N'-diacetylchitobiose-specific PTS system , EIIC component; chbA (y1253): N,N'-diacetylchitobiose-specific PTS system transporter subunit IIA; chbR (y1254): DNA-binding transcriptional dual regulator; chbG (y1255): hypothetical protein.
- coaE-yacF-yacG. Site: AAATGTGATCGGGCGTAAAACA at -259 (score 3.8). Genes: coaE (y0757): dephospho-CoA kinase; yacF (y0756): hypothetical protein; yacG (y0755): zinc-binding protein.
- cpdB. Sites: AACTGTGAGCGTCTACGCGTTA at -148 (score 3.6); TTTTCTGCCAAACTTCACACTT at -116 (score 3.8); TTTTGCGATACATATCGAATAT at -63 (score 4.4). Genes: cpdB (y0653): 2',3'-cyclic-nucleotide 2'-phosphodiesterase precursor.
- cycA2. Sites: CACTGTGATGTACTTAACAAAA at -199 (score 4.5); TAATATTAAATTATTCGCAAAT at -118 (score 3.7). Genes: cycA2 (y2447): D-alanine/D-serine/glycine permease.
- cyoA-cyoB-cyoC-cyoE. Site: ATCTGTGACCCCCTTAACATAA at -137 (score 4.5). Genes: cyoA (y1021): cytochrome o ubiquinol oxidase subunit II; cyoB (y1020): cytochrome o ubiquinol oxidase subunit I; cyoC (y1019): cytochrome o ubiquinol oxidase subunit III; cyoE (y1018): protoheme IX farnesyltransferase.
- cytR. Sites: TTCTGCGAGCCAGTTCGAAAAA at -177 (score 3.7); TTATGCAAATTAGGTAACAAAT at -135 (score 3.6). Genes: cytR (y0297): transcriptional repressor.
- deaD. Site: TAATTTGAGCCGGTTCACACTT at -96 (score 4.8). Genes: deaD (y0696): ATP-independent RNA helicase.
- deoC-deoA-deoB-deoD. Site: TGCGGTGAGATGGATCTCAATT at -169 (score 3.7). Genes: deoC (y3743): 2-deoxyribose-5-phosphate aldolase; deoA (y3742): thymidine phosphorylase; deoB (y3741): phosphopentomutase; deoD (y3740): purine nucleoside phosphorylase.
- dppA-dppB-dppC-dppD-dppF. Site: AGATGTGAGCCATATAACCTCT at -211 (score 3.9). Genes: dppA (y3825): dipeptide ABC transporter, substrate-binding protein; dppB (y3826): dipeptide ABC transporter, permease protein; dppC (y3828): dipeptide transporter; dppD (y3829): dipeptide transporter ATP-binding subunit; dppF (y3830): dipeptide transporter ATP-binding subunit.
- dusB-fis. Site: TAACGTGATGTTATTTATAATT at -57 (score 4.3). Genes: dusB (y0213): tRNA-dihydrouridine synthase B; fis (y0214): DNA-binding protein Fis.
- epd-pgk. Site: AATTGTGCCCTTTTTCAGGGAA at -216 (score 3.7). Genes: epd (y3309): D-erythrose 4-phosphate dehydrogenase; pgk (y3308): phosphoglycerate kinase.
- fadB. Sites: AAATATGATAAAGATCAATTAG at -149 (score 3.9); GATTGTGATCTTCACTGCAAAA at -116 (score 3.7). Genes: fadB (y0464): 4-enzyme protein: 3-hydroxyacyl-CoA dehydrogenase; 3-hydroxybutyryl-CoA epimerase; delta(3)-cis-delta(2)-trans-enoyl-CoA isomerase; enoyl-CoA hydratase.
- fadD. Site: AATAGTGATGTATATCTCAACC at -80 (score 4.1). Genes: fadD (y2236): long-chain-fatty-acid--CoA ligase.
- rnd. Site: TGTTGTGTTTGTTATCGAACTA at -73 (score 3.7). Genes: rnd (y2235): ribonuclease D.
- fadH. Site: ATTCATGACGGCTATCACAATC at -131 (score 4). Genes: fadH (y3589): 2,4-dienoyl-CoA reductase [NADPH] (2,4-dienoyl coenzyme A reductase).
- fadR. Site: CTTTATGACTGCTTTCACCATT at -113 (score 3.8). Genes: fadR (y2177): fatty acid metabolism regulator.
- focA-pflB. Site: CAATATGATCCATATCAATTTT at -84 (score 4). Genes: focA (y2789): formate transporter; pflB (y2790): formate acetyltransferase.
- fruB-fruK-fruA. Site: AAATGTGCGGAATGTCAAAAAT at -178 (score 4.1). Genes: fruB (y2887): PTS system, fructose-specific IIA/FPr component; fruK (y2886): 1-phosphofructokinase; fruA (y2885): PTS system, fructose-specific IIBC component.
- frwC. Site: AATTGGGATATTGCTCACAAAG at -258 (score 4.5). Genes: frwC (y3777): hypothetical protein.
- fxsA. Site: ATCTGTGATTGCTCTCACACTT at -245 (score 4.8). Genes: fxsA (y0607): suppressor of F plamsid exlusion of phage T7.
- galE2-galT-galK-galM. Site: TTATTTGTCTATGCTCACAGAA at -163 (score 3.7). Genes: galE2 (y3043): UDP-galactose-4-epimerase; galT (y3044): galactose-1-phosphate uridylyltransferase; galK (y3045): galactokinase; galM (y3046): aldose 1-epimerase.
- gapA-yeaD. Site: AAATGTGATAAAAATCGCAAAT at -218 (score 5.1). Genes: gapA (y2165): glyceraldehyde-3-phosphate dehydrogenase; yeaD (y2166): Aldose 1-epimerase.
- CKO_02295. Sites: TAATGTGACTTTGTTCACATTA at -299 (score 5.4); TTCTTTGAAAGAATTCTCATAA at -122 (score 3.8); TAATTTGAGGGAGATCACAAAA at -21 (score 4.9). Genes: CKO_02295 (y3231): hypothetical protein.
- glk. Site: TTATGAGATGTCAGTCACAAAA at -113 (score 4.7). Genes: glk (y1505): glucokinase.
- glpA-glpB-glpC. Sites: AATTGTTACCTATTTTATGAAA at -231 (score 3.6); ACCTGTGATTTTGATCACAATC at -155 (score 4.4). Genes: glpA (y0404): sn-glycerol-3-phosphate dehydrogenase subunit A; glpB (y0405): Glycerol-3-phosphate dehydrogenase subunit B; glpC (y0406): anaerobic glycerol-3-phosphate dehydrogenase subunit C.
- glpD. Site: AAATGTTACCTCCATCACGCAT at -129 (score 4.4). Genes: glpD (y3891): glycerol-3-phosphate dehydrogenase.
- glpF-glpK. Site: TTTCATGACGAATAACACATAT at -139 (score 4). Genes: glpF (y0046): facilitator for glycerol uptake; glpK (y0047): glycerol kinase.
- glnH2-gltJ-gltK-gltL. Site: TGGTGCGATTCGTGTCTCAAAA at -268 (score 3.8). Genes: glnH2 (y1189): glutamate and aspartate transporter subunit; gltJ (y1188): glutamate/aspartate ABC transporter, permease protein; gltK (y1187): glutamate/aspartate ABC transporter, permease protein; gltL (y1186): ABC transporter-related protein.
- gltS. Site: ATTTTTTTGCTAACTCACATTT at -148 (score 3.8). Genes: gltS (y0106): sodium/glutamate symporter.
- gnd. Sites: AGTTGTGCTATCTATCGCACCA at -78 (score 3.8); TTGTGCTATCTATCGCACCAAT at -76 (score 3.6). Genes: gnd (y2629): gluconate-6-phosphate dehydrogenase.
- hpaG-hpaE-hpaD-hpaF. Site: AATTGTTATCAAGATCACGAAT at -86 (score 4.8). Genes: hpaG (y2547): 4-hydroxyphenylacetate catabolism; hpaE (y2546): 4-hydroxyphenylacetate catabolism; hpaD (y2545): 4-hydroxyphenylacetate catabolism; hpaF (y2544): 4-hydroxyphenylacetate catabolism.
- hpaR. Site: ATTCGTGATCTTGATAACAATT at -253 (score 5). Genes: hpaR (y2548): 4-hydroxyphenylacetate catabolism.
- hutU-hutH. Site: ATATGTGATTTGGTGCGCAAAT at -261 (score 4.9). Genes: hutU (y4038): urocanate hydratase; hutH (y4037): histidine ammonia-lyase.
- CKO_02295. Sites: TAATGTGACTTTGTTCACATTA at -299 (score 5.4); TTCTTTGAAAGAATTCTCATAA at -122 (score 3.8); TAATTTGAGGGAGATCACAAAA at -21 (score 4.9). Genes: CKO_02295 (y3231): hypothetical protein.
- lacZ. Site: ACATGTGCGACAGATCACATTC at -168 (score 4). Genes: lacZ (y1817): beta-D-galactosidase.
- maeB. Site: GATTGTGATAAATCACTCACTA at -92 (score 3.7). Genes: maeB (y1449): malic enzyme.
- malE-malF-malG. Sites: TATTGTGCCTAACACCACAAAA at -286 (score 4.2); CAGTGTTAACTGAGTCACAATA at -257 (score 4). Genes: malE (y0028): maltose ABC transporter periplasmic protein; malF (y0027): ABC superfamily (membrane), maltose transport protein; malG (y0026): ABC superfamily (membrane), maltose transport protein.
- malP-malQ. Site: TAAGTTGCTACGGATCACAATT at -137 (score 4.1). Genes: malP (y3901): maltodextrin phosphorylase; malQ (y3902): 4-alpha-glucanotransferase.
- malT. Site: AATTGTGATCCGTAGCAACTTA at -202 (score 4.6). Genes: malT (y3900): transcriptional regulator MalT.
- manX-manY-manZ-yobD. Site: ATAGATGAGCAATGTCACATAA at -231 (score 3.9). Genes: manX (y2551): PTS enzyme IIAB, mannose-specific; manY (y2552): PTS system, mannose/fructose/sorbose family, IIC subunit; manZ (y2553): PTS enzyme IID, mannose-specific; yobD (y2554): hypothetical protein.
- mglB-mglA-mglC. Site: ATCTGTGAGAAAATTCACAGTT at -212 (score 4.4). Genes: mglB (y2662): Galactose/methyl galactoside ABC transport system, D-galactose-binding periplasmic protein MglB (TC 3.A.1.2.3); mglA (y2661): Galactose/methyl galactoside ABC transport system, ATP-binding protein MglA (EC 3.6.3.17); mglC (y2660): Galactose/methyl galactoside ABC transport system, permease protein MglC (TC 3.A.1.2.3).
- nagB-nagA-nagC-nagD. Site: TTTTGTGATAAATATCACCAAA at -214 (score 5.1). Genes: nagB (y1202): Glucosamine-6-phosphate deaminase (EC 3.5.99.6); nagA (y1201): N-acetylglucosamine-6-phosphate deacetylase (EC 3.5.1.25); nagC (y1200): N-acetylglucosamine-6P-responsive transcriptional repressor NagC, ROK family; nagD (y1199): Phosphatase NagD predicted to act in N-acetylglucosamine utilization subsystem.
- nagE. Site: TTTGGTGATATTTATCACAAAA at -206 (score 4.9). Genes: nagE (y1203): PTS system, N-acetylglucosamine-specific IIA component (EC 2.7.1.69) / PTS system, N-acetylglucosamine-specific IIB component (EC 2.7.1.69) / PTS system, N-acetylglucosamine-specific IIC component (EC 2.7.1.69).
- ndh. Site: AAAGTTGATATATATCAATTTT at -152 (score 3.8). Genes: ndh (y1777): NADH dehydrogenase (EC 1.6.99.3).
- nhaA. Site: AAATGTGATATGCGTTATCAAT at -147 (score 4.1). Genes: nhaA (y3704): Na+/H+ antiporter NhaA type.
- nudE. Site: CAATGTGATCAAGTTCTAATAT at -247 (score 4.5). Genes: nudE (y3923): ADP compounds hydrolase NudE (EC 3.6.1.-).
- nupC. Sites: TTATGTGATCAAGCCCACTAAT at -136 (score 4.4); ATTTGTGGTTCACATCTCTTTT at -84 (score 3.9). Genes: nupC (y1499): Nucleoside permease NupC.
- nupC2. Sites: CTTTGTCAATAACCTCACATAT at -154 (score 3.8); TAATGTGATTATGATCACATTT at -115 (score 5.5). Genes: nupC2 (y3744): Na+ dependent nucleoside transporter.
- ompW. Site: AGATGTGATCTCGATTAGATCA at -69 (score 3.9). Genes: ompW (y2044): outer membrane protein W.
- pck. Sites: ATTCGTGTTCCATCTCTCATAA at -130 (score 4.2); ATATTTGATAGCTATCGCTGTT at -80 (score 3.8). Genes: pck (y3918): Phosphoenolpyruvate carboxykinase [ATP] (EC 4.1.1.49).
- pepT. Site: ATATTTGATCATGATCACTTCC at -27 (score 3.7). Genes: pepT (y1791): peptidase T.
- pldB-yigL. Site: AGTTGTGCTATGGCTCACAAAA at -144 (score 4.8). Genes: pldB (y0400): Lysophospholipase L2 (EC 3.1.1.5); yigL (y0401): Hydrolase (HAD superfamily).
- pdhR-aceE-aceF. Sites: AAATGTGCTGGGTTTCATGATT at -151 (score 4.2); TTTCATGATTTCGGTCAAGGTC at -139 (score 3.3); TTTTGAAATTGGTATTACCAAT at -74 (score 3.4). Genes: pdhR (y0766): Transcriptional repressor for pyruvate dehydrogenase complex; aceE (y0767): Pyruvate dehydrogenase E1 component (EC 1.2.4.1); aceF (y0768): Dihydrolipoamide acetyltransferase component of pyruvate dehydrogenase complex (EC 2.3.1.12).
- ppiA. Sites: AAATGAGATATTTCTCGCAAAA at -247 (score 4.5); AAATGTGCATTCTGTTACGTAA at -81 (score 3.6). Genes: ppiA (y3951): Peptidyl-prolyl cis-trans isomerase ppiA precursor (EC 5.2.1.8).
- fsaB. Site: TATTTTGATAAGAATAACGTTA at -103 (score 4.3). Genes: fsaB (y2074): fructose 6-phosphate aldolase 2.
- ptsG. Site: AAACGTGACGGCAATCAAACAT at -166 (score 4.4). Genes: ptsG (y1767): PTS system, glucose-specific IIB component (EC 2.7.1.69) / PTS system, glucose-specific IIC component (EC 2.7.1.69).
- rhaB-rhaA-rhaD. Site: AACTGTGAGCTGTTTCACTTTC at -234 (score 4.2). Genes: rhaB (y0587): rhamnulokinase; rhaA (y0586): L-rhamnose isomerase; rhaD (y0585): rhamnulose-1-phosphate aldolase.
- rhaS. Site: GAAAGTGAAACAGCTCACAGTT at -214 (score 3.9). Genes: rhaS (y0590): L-rhamnose operon regulatory protein RhaS.
- sdaC. Site: AATTGAGATCACGATCACGGTA at -286 (score 4.3). Genes: sdaC (y2862): Serine transporter.
- sdhC-sdhD-sdhA-sdhB. Site: AATCGTGATCCTAATCACTGTT at -254 (score 4.5). Genes: sdhC (y3071): Succinate dehydrogenase cytochrome b-556 subunit; sdhD (y3070): Succinate dehydrogenase hydrophobic membrane anchor protein; sdhA (y3069): Succinate dehydrogenase flavoprotein subunit (EC 1.3.99.1); sdhB (y3068): Succinate dehydrogenase iron-sulfur protein (EC 1.3.99.1).
- serA. Site: TTTGGTGATATATATCACATTC at -126 (score 4.8). Genes: serA (y3301): D-3-phosphoglycerate dehydrogenase.
- spr. Site: GAATGTGCGTTCATGCACATTT at -128 (score 3.7). Genes: spr (y2908): predicted peptidase, outer membrane lipoprotein.
- CKO_00488. Sites: TAATGTGATCTGGATCTCAATT at -208 (score 5.4); ATTTGTGATAGCGCTATCATTT at -158 (score 4.6). Genes: CKO_00488 (y1619): LacI-family transcriptional regulator.
- tdk. Site: TATTGTGAGATTGCTCATATAA at -208 (score 4.9). Genes: tdk (y2145): Thymidine kinase (EC 2.7.1.21).
- tesB. Site: TAGCGTGCTAATTATAGCATAA at -153 (score 3.6). Genes: tesB (y1043): Acyl-CoA thioesterase II (EC 3.1.2.-).
- udp. Sites: ATGTGTGATTTAAATCACAATT at -149 (score 5.4); CAAGGTGACATAAATCACGAAA at -97 (score 4). Genes: udp (y0444): Uridine phosphorylase (EC 2.4.2.3).
- uspA3. Site: ATTAGTGATCATTGTCAAAACC at -151 (score 3.6). Genes: uspA3 (y3859): Universal stress protein A.
- uxaC-uxaB. Sites: AAAGTTGAGTGACATCACAAAA at -229 (score 4.1); TTTTGCGATCAATATCTATAAA at -109 (score 3.6). Genes: uxaC (y3600): Uronate isomerase (EC 5.3.1.12); uxaB (y3599): Altronate oxidoreductase (EC 1.1.1.58).
- xylA-xylB. Site: TTATGAGATCTACACCACAATT at -220 (score 4.6). Genes: xylA (y4057): Xylose isomerase (EC 5.3.1.5); xylB (y4058): Xylulose kinase (EC 2.7.1.17).
- xylF-xylG-xylH-xylR. Sites: AATTGTGGTGTAGATCTCATAA at -264 (score 4.8); AAACATGATCGTTATCATAAAA at -160 (score 4.2). Genes: xylF (y4056): Xylose ABC transporter, periplasmic xylose-binding protein XylF; xylG (y4055): D-xylose transport ATP-binding protein XylG; xylH (y4054): Xylose ABC transporter, permease protein XylH; xylR (y4053): Xylose activator XylR (AraC family).
- yafK. Site: TTATTTTATACAAAACATATAT at -217 (score 3.7). Genes: yafK (y0949): hypothetical protein.
- ybeD-lipB. Site: TATTGTGATTAATCTTATATTG at -146 (score 4.2). Genes: ybeD (y1174): hypothetical protein; lipB (y1173): Octanoate-[acyl-carrier-protein]-protein-N-octanoyltransferase.
- ybiT. Site: TATCGTTATACCCGTCATACTT at -295 (score 3.9). Genes: ybiT (y2677): ABC transporter ATP-binding protein.
- ybhK. Site: TATTGTTATTCAGCTTACTGAA at -227 (score 3.8). Genes: ybhK (y3024): hypothetical protein.
- ychH. Site: AGTTGTGATCGCTACCGCAACA at -145 (score 3.9). Genes: ychH (y2296): membrane protein.
- ydgD. Site: TTTTTTTATTTATAGCACGAAC at -160 (score 3.6). Genes: ydgD (y2013): hypothetical protein.
- csiE. Site: TAATGTAACACATAGCGCATTA at -161 (score 4.1). Genes: csiE (y1328): Stationary phase inducible protein CsiE.
- tcyP. Site: TGATTTGATTTAATACAAATCA at -166 (score 3.6). Genes: tcyP (y1878): L-cystine uptake protein TcyP.
- msrB-b1777. Site: ATTTGCGATTTTTATCACATTT at -85 (score 5.1). Genes: msrB (y2164): methionine sulfoxide reductase B; b1777 (y2163): conserved hypothetical protein.
- hexR. Site: AAATTAGACACAGGTCATATTA at -152 (score 3.7). Genes: hexR (y2245): Phosphogluconate repressor HexR, RpiR family.
- yejG. Site: AAATGGGATCTGAATCCCAAAT at -238 (score 4.4). Genes: yejG (y2914): hypothetical protein.
- ygbK. Site: ATTTGTGATAACAGTCATCTCA at -73 (score 3.9). Genes: ygbK (y2952): hypothetical protein.
- yhcR-aaeA-aaeB. Site: AAAAGTGATTTAGATCACACAT at -269 (score 5.2). Genes: yhcR (y0179): hypothetical protein; aaeA (y0178): p-hydroxybenzoic acid efflux system component; aaeB (y0177): p-hydroxybenzoic acid efflux system component.
- uraA1. Site: AAATGTGAGTTAGCAAAAAAAT at -60 (score 4). Genes: uraA1 (y0107): Xanthine permease.
- yidA. Site: ATTTGTGTGCTGAATCGCGTTA at -57 (score 4.1). Genes: yidA (y4109): Phosphatase YidA.
- mlc. Site: TTATGTGCAGCAAATCACATAA at -146 (score 4.8). Genes: mlc (y2110): ROK family transcriptional regulatory protein.
- yohC. Site: TTATATGATATGGACAATAAAA at -64 (score 3.8). Genes: yohC (y1970): hypothetical protein.
- yohJ-yohK. Site: TAGTGTGATGGGTAGCACAGAA at -32 (score 4.7). Genes: yohJ (y2654): LrgA family protein; yohK (y2655): LrgB family protein.
- rpiA. Site: AACTGTGATCTCGCTAGAATTA at -114 (score 4.2). Genes: rpiA (y3302): Ribose 5-phosphate isomerase A (EC 5.3.1.6).
- igaA. Site: TATTGTGACTGCGTTAGCTTTG at -186 (score 3.7). Genes: igaA (y3922): IgaA: a membrane protein that prevents overactivation of the Rcs regulatory system.
- ytfQ-ytfR-ytfT-yjfF. Site: TGGTGTGACGCCGCTCATTATT at -229 (score 3.8). Genes: ytfQ (y0328): Putative sugar ABC transport system, periplasmic binding protein YtfQ precursor; ytfR (y0329): Putative sugar ABC transport system, ATP-binding protein YtfR (EC 3.6.3.17); ytfT (y0330): Putative sugar ABC transport system, permease protein YtfT; yjfF (y0331): Putative sugar ABC transport system, permease protein YjfF.
- zwf. Site: TAATATGACCTGTGTCTAATTT at -231 (score 4.1). Genes: zwf (y2244): Glucose-6-phosphate 1-dehydrogenase (EC 1.1.1.49).
- hupB. Site: AATAGTGACGGATCGCAAGAAG at -222 (score 3.4). Genes: hupB (y1030): HU, DNA-binding transcriptional regulator, beta subunit.
- ppdD-pulE. Site: TTACGTTATTGCAATAACCTAA at -123 (score 3.8). Genes: ppdD (y0761): predicted major pilin subunit; pulE (y0760): conserved protein with nucleoside triphosphate hydrolase domain.
- lpdA. Site: ATTGGTGATCTTGTTATTACTG at -253 (score 3.3). Genes: lpdA (y0769): Dihydrolipoamide dehydrogenase of pyruvate dehydrogenase complex (EC 1.8.1.4) @ Dihydrolipoamide dehydrogenase (EC 1.8.1.4).
- serC-aroA. Site: TATAACGATGGCAATCTCAGTA at -39 (score 3.3). Genes: serC (y2784): Phosphoserine aminotransferase (EC 2.6.1.52); aroA (y2783): 5-Enolpyruvylshikimate-3-phosphate synthase (EC 2.5.1.19).
- acnB. Site: TTATGTGAACGAATTAACACTG at -276 (score 4.3). Genes: acnB (y0771): Aconitate hydratase 2 (EC 4.2.1.3).
- argC-argB-argH. Site: TTTATTGACATAAATAAAAATA at -43 (score 3.7). Genes: argC (y0310): N-acetyl-gamma-glutamyl-phosphate reductase (EC 1.2.1.38); argB (y0311): Acetylglutamate kinase (EC 2.7.2.8); argH (y0312): Argininosuccinate lyase (EC 4.3.2.1).
- cyaA. Site: AGGTGTTAGATTGATCACGTTT at -151 (score 4). Genes: cyaA (y0382): Adenylate cyclase (EC 4.6.1.1).
- ugpA-ugpE-ugpC-ugpQ. Site: CGATGCGCTGCCCATAACAAAA at -197 (score 3.4). Genes: ugpA (y0435): SN-glycerol-3-phosphate transport system permease protein UgpA (TC 3.A.1.1.3); ugpE (y0436): SN-glycerol-3-phosphate transport system permease protein UgpE (TC 3.A.1.1.3); ugpC (y0437): SN-glycerol-3-phosphate transport ATP-binding protein UgpC (TC 3.A.1.1.3); ugpQ (y0438): Glycerophosphoryl diester phosphodiesterase (EC 3.1.4.46).
- ugpB. Sites: AAAACTGATTTATTTCGCTCAT at -72 (score 3.5); TTTTTTGATGTGAGCCACACAG at -41 (score 4.1). Genes: ugpB (y0434): Glycerol-3-phosphate ABC transporter, periplasmic glycerol-3-phosphate-binding protein (TC 3.A.1.1.3).
- gntT. Sites: TATGTTGATCTCTATCTCAGAA at -217 (score 4); TATCATGATACCGGTAACAAAT at -147 (score 4.1); AGATGTGACTTTTATCACAACA at -123 (score 4.6). Genes: gntT (y3875): gluconate transporter.
- nirB-nirD. Site: CAAATTGATTTACATCAAGAAA at -75 (score 3.7). Genes: nirB (y3945): nitrite reductase (NAD(P)H) subunit; nirD (y3944): nitrite reductase small subunit.
- aceB-aceA. Site: ATGAGTTATAGCCATTAAAAAT at -254 (score 3.3). Genes: aceB (y0015): malate synthase A; aceA (y0016): isocitrate lyase.
- hupA. Site: AAACGTGATTTAACGCCTGATT at -181 (score 3.4). Genes: hupA (y0499): DNA-binding protein HU-alpha (HU-2).
